NarP regulon
Citrobacter koseri ATCC BAA-895, RegPrecise 3

Biological process: Nitrate and nitrite respiration
Effector: Nitrate; Nitrite
Regulator family: LuxR
Regulator locus tag: CKO_00584
Regulog: NarP - Enterobacteriales
Regulator type: Transcription factor
Regulation mode: activator (repressor)
Size: 74 genes in 25 operons
Method: comparative genomics reconstruction; positions are relative to the first gene's start codon

Regulated operons:
Operon dmsA
  Site: TACCCCTTTGGGGGTA at -166 (score 5.2)
  dmsA (CKO_02177): Dimethyl sulfoxide reductase, chain A (EC 1.8.99.-)
Operon narG-narH-narJ-narI
  Site: TCCTCCTTAAGGGGTA at -158 (score 4.6)
  narG (CKO_01301): Respiratory nitrate reductase, alpha chain (EC 1.7.99.4)
  narH (CKO_01302): Respiratory nitrate reductase, beta chain (EC 1.7.99.4)
  narJ (CKO_01303): Respiratory nitrate reductase, delta chain (EC 1.7.99.4)
  narI (CKO_01304): Respiratory nitrate reductase, gamma chain (EC 1.7.99.4)
Operon dcuB-fumB
  Site: TAACTATAAAGGAGTA at -362 (score 4.7)
  dcuB (CKO_03748): C4-dicarboxylate transporter
  fumB (CKO_03749): Fumarate hydratase class I, (EC 4.2.1.2)
Operon ydhY-ydhV-ydhW-ydhX-ydhU-ydhT
  Site: TAACTCTTTGGGATTA at -111 (score 4.4)
  ydhY (CKO_01699): Predicted oxidoreductase, FeS cluster subunit
  ydhV (CKO_01698): Predicted oxidoreductase subunit
  ydhW (CKO_01697): Predicted oxidoreductase subunit
  ydhX (CKO_01696): Predicted oxidoreductase, FeS cluster subunit
  ydhU (CKO_01695): Predicted oxidoreductase, cytochrome b subunit
  ydhT (CKO_01694): Predicted oxidoreductase subunit
Operon talA-tktB
  Site: TACTTTTCAAGGAGTA at -22 (score 4.2)
  talA (CKO_00330): Transaldolase (EC 2.2.1.2)
  tktB (CKO_00329): Transketolase (EC 2.2.1.1)
Operon dnrN
  Site: TGACCCGAAAGGGTTA at -78 (score 3.9)
  dnrN (CKO_03623): Nitric oxide-dependent regulator DnrN
Operon napD-napA-napG-napH-napB-napC-ccmA
  Site: TACCCCAATCGGGGTA at -612 (score 4.6)
  napD (CKO_00568): Periplasmic nitrate reductase component NapD
  napA (CKO_00569): Periplasmic nitrate reductase precursor (EC 1.7.99.4)
  napG (CKO_00570): Periplasmic nitrate reductase, ferredoxin-type protein NapG
  napH (CKO_00571): Periplasmic nitrate reductase, polyferredoxin NapH
  napB (CKO_00572): Nitrate reductase cytochrome c550-type subunit
  napC (CKO_00573): Cytochrome c-type protein NapC
  ccmA (CKO_00574): ABC transporter involved in cytochrome c biogenesis, ATPase component CcmA
Operon ompW
  Site: TACTCCATTGTAGGTA at -55 (score 4.5)
  ompW (CKO_01333): Outer membrane protein W precursor
Operon yeaR-yoaG
  Site: TAACCAATAAATGGTA at -234 (score 3.7)
  yeaR (CKO_01824): Conserved hypothetical protein
  yoaG (CKO_01823): Conserved hypothetical protein
Operon ynfE-ynfF-ynfG-ynfH-dmsD
  Sites: TACCTATAAGGGGTTA at -93 (score 4.8); TAACTATAATGGAGTG at -20 (score 3.8)
  ynfE (CKO_01581): Dimethyl sulfoxide reductase, chain A (EC 1.8.99.-)
  ynfF (CKO_01582): Dimethyl sulfoxide reductase, chain A (EC 1.8.99.-)
  ynfG (CKO_01583): Dimethyl sulfoxide reductase, chain B (EC 1.8.99.-)
  ynfH (CKO_01584): Dimethyl sulfoxide reductase, chain C (EC 1.8.99.-)
  dmsD (CKO_01585): Dimethyl sulfoxide reductase chaperone protein dmsD
Operon adhE
  Site: TACTCAGAAGTGAGTA at -216 (score 4.6)
  adhE (CKO_01318): Alcohol dehydrogenase (EC 1.1.1.1); Acetaldehyde dehydrogenase (EC 1.2.1.10)
Operon fixA-fixB-fixC-fixX
  Site: TAACTCATAATGGGTA at -330 (score 4.6)
  fixA (CKO_03341): Flavoprotein involved in anaerobic carnitine metabolism
  fixB (CKO_03340): Flavoprotein involved in anaerobic carnitine metabolism
  fixC (CKO_03339): Flavoprotein involved in anaerobic carnitine metabolism (EC 1.5.5.-)
  fixX (CKO_03338): Predicted ferredoxin involved in anaerobic carnitine metabolism
Operon modA-modB-modC
  Site: TAACCTCAATTGGGTA at -90 (score 4)
  modA (CKO_02372): Molybdenum ABC transporter, substrate-binding protein (TC 3.A.1.8.1)
  modB (CKO_02371): Molybdenum ABC transporter, permease protein (TC 3.A.1.8.1)
  modC (CKO_02370): Molybdenum ABC transporter, ATP-binding protein (TC 3.A.1.8.1)
Operon narX-narL
  Sites: TGCCCCTTAGTGAGTA at -249 (score 4.4); TAACTCGTTATAGGTA at -139 (score 4.5)
  narX (CKO_01297): Nitrate/nitrite sensor protein NarX (EC 2.7.3.-)
  narL (CKO_01296): Nitrate/nitrite response regulator protein NarL, LuxR family
Operon narK
  Sites: TACCTATAACGAGTTA at -392 (score 4.2); TACTCACTAAGGGGCA at -282 (score 4.5)
  narK (CKO_01299): Nitrate/nitrite antiporter
Operon atpI-atpB-atpE-atpF-atpH
  Site: TACCTCGAAGGGAGCA at -30 (score 4.6)
  atpI (CKO_00079): ATP synthase maturation
  atpB (CKO_00078): ATP synthase, F0 complex, A chain (EC 3.6.3.14)
  atpE (CKO_00077): ATP synthase, F0 complex, C chain (EC 3.6.3.14)
  atpF (CKO_00076): ATP synthase, F0 complex, B chain (EC 3.6.3.14)
  atpH (CKO_00075): ATP synthase, F1 complex, delta chain (EC 3.6.3.14)
Operon hcp-hcr
  Site: TACCTCCCTGGCGGTA at -109 (score 4.3)
  hcp (CKO_02206): Hydroxylamine reductase (EC 1.7.-.-)
  hcr (CKO_02207): NADH oxidoreductase hcr (EC 1.-.-.-)
Operon yfbV-yfbU-yfbT-yfbS
  Site: TACCTGATAGTGGGTA at -105 (score 4.3)
  yfbV (CKO_00500): Predicted membrane protein
  yfbU (CKO_00501): Conserved hypothetical protein
  yfbT (CKO_00502): Predicted phosphatase
  yfbS (CKO_00503): Predicted transport protein
Operon CKO_03343-caiA-caiB-caiC-caiD-caiE
  Site: TACCCATTATGAGTTA at -130 (score 4.4)
  CKO_03343: L-carnitine/gamma-butyrobetaine antiporter
  caiA (CKO_03344): Crotonobetainyl-CoA dehydrogenase (EC 1.3.99.-)
  caiB (CKO_03345): Crotonobetainyl-CoA:carnitine CoA-transferase (EC 2.8.3.-)
  caiC (CKO_03346): Crotonobetaine carnitine-CoA ligase (EC 6.3.2.-)
  caiD (CKO_03347): Carnitine racemase (EC 5.-.-.-) / Carnitinyl-CoA dehydratase (EC 4.2.1.-)
  caiE (CKO_03348): Carnitine operon protein CaiE
Operon arcB
  Site: TGCTCAGAATTGAGTA at -49 (score 3.8)
  arcB (CKO_04614): Aerobic respiration control sensor protein arcB (EC 2.7.3.-)
Operon norV-norW
  Site: TACCATTTTATGAGTA at -118 (score 4.2)
  norV (CKO_04064): Nitric oxide reductase, flavorubredoxin (EC 1.18.1.-)
  norW (CKO_04065): Nitric oxide reductase reductase, FlRd-NAD dependent (EC 1.18.1.-)
Operon nrfA
  Site: TAACTCTAAAGTGGTA at -180 (score 4.5)
  nrfA (CKO_03814): Nitrite reductase, cytochrome c(552)
Operon nirB-nirD-nirC-cysG
  Site: TACCTCTTAAGGAGTA at -101 (score 5.2)
  nirB (CKO_04789): Nitrite reductase large subunit (EC 1.7.1.4)
  nirD (CKO_04790): Nitrite reductase small subunit (EC 1.7.1.4)
  nirC (CKO_04791): Nitrite transporter, FNT family
  cysG (CKO_04792): Siroheme synthase / Precorrin-2 oxidase (EC 1.3.1.76) / Sirohydrochlorin ferrochelatase (EC 4.99.1.4) / Uroporphyrinogen-III methyltransferase (EC 2.1.1.107)
Operon frdA-frdB-frdC-frdD
  Site: TACCTATAAAGGAGCA at -60 (score 4.7)
  frdA (CKO_03678): Fumarate reductase subunit A (EC 1.3.5.4)
  frdB (CKO_03679): Fumarate reductase subunit B (EC 1.3.5.4)
  frdC (CKO_03680): Fumarate reductase subunit C (EC 1.3.5.4)
  frdD (CKO_03681): Fumarate reductase subunit D (EC 1.3.5.4)
Operon pdhR-aceE-aceF
  Site: TACTCCCAGGGGAGTA at -204 (score 4.2)
  pdhR (CKO_03260): Pyruvate utilization transcriptional regulator PdhR, GntR family
  aceE (CKO_03259): Pyruvate dehydrogenase E1 component (EC 1.2.4.1)
  aceF (CKO_03258): Dihydrolipoamide acetyltransferase component of pyruvate dehydrogenase complex (EC 2.3.1.12)
